MNXR106430: pyruvaldehyde:NAD+ oxidoreductase

Reaction: NADH + 2 H(+) + pyruvate = methylglyoxal + NAD(+) + H2O
Mass and charge balanced.
Compounds:
- NADH (MNXM10; chebi:57945), C21H27N7O14P2, charge -2, SMILES NC(=O)C1=CN([C@@H]2O[C@H](COP(=O)([O-])OP(=O)([O-])OC[C@H]3O[C@@H](N4C=NC5=C4N=CN=C5N)[C@H](O)[C@@H]3O)[C@@H](O)[C@H]2O)C=CC1
- H(+) (MNXM1; mnx:PROTON), H, charge 1, SMILES [H+]
- pyruvate (MNXM23; chebi:15361), C3H3O3, charge -1, SMILES CC(=O)C(=O)[O-]
- methylglyoxal (MNXM310; chebi:17158), C3H4O2, charge 0, SMILES CC(=O)C=O
- NAD(+) (MNXM8; chebi:57540), C21H26N7O14P2, charge -1, SMILES NC(=O)C1=CC=C[N+]([C@@H]2O[C@H](COP(=O)([O-])OP(=O)([O-])OC[C@H]3O[C@@H](N4C=NC5=C4N=CN=C5N)[C@H](O)[C@@H]3O)[C@@H](O)[C@H]2O)=C1
- H2O (WATER; mnx:WATER), H2O, charge 0, SMILES [H]O[H]
EC numbers: 1.2.1.19 (aminobutyraldehyde dehydrogenase); 1.2.1.22 (lactaldehyde dehydrogenase); 1.2.1.23 (2-oxoaldehyde dehydrogenase (NAD(+))); 1.2.1.3 (aldehyde dehydrogenase (NAD(+)))

The same reaction in each source database:
- BiGG PANO: 2 H+ + Nicotinamide adenine dinucleotide - reduced + Pyruvate = H2O H2O + Methylglyoxal + Nicotinamide adenine dinucleotide
- KEGG R00203 (pyruvaldehyde:NAD+ oxidoreductase; 2-oxopropanal:NAD+ oxidoreductase): Methylglyoxal + NAD+ + H2O <=> Pyruvate + NADH + H+
- MetaCyc METHYL-GLYOXAL-DEHYDROG-RXN: methylglyoxal + NAD+ + H2O => 2 H+ + pyruvate + NADH
- Rhea 52004: methylglyoxal + NAD(+) + H2O = pyruvate + NADH + 2 H(+)
- SABIO-RK 520: NAD+ + H2O + Methylglyoxal = Pyruvate + NADH + H+
- ModelSEED rxn00149 (pyruvaldehyde:NAD+ oxidoreductase; 2-oxopropanal:NAD+ oxidoreductase; ALDEHYDE DEHYDROGENASE; Aldehyde dehydrogenase (NAD+); Pyruvaldehyde:NAD+ 2-oxidoreductase; Pyruvaldehyde:NAD+ oxidoreductase; R00203): H2O + NAD + 2-Oxopropanal = NADH + Pyruvate + 2 H+
- ModelSEED rxn38862 (ALDEHYDE DEHYDROGENASE; 2-oxopropanal:NAD+ oxidoreductase; ALDHDEHYDROG-RXN.m.chlamyexp.METHYL-GLYOXAL_PYRUVATE; Aldehyde dehydrogenase (NAD+); Pyruvaldehyde:NAD+ 2-oxidoreductase; Pyruvaldehyde:NAD+ oxidoreductase; pyruvaldehyde:NAD+ oxidoreductase): H2O + NAD + 2-Oxopropanal = NADH + Pyruvate + 2 H+
- VMH MTHGXLDH: Water + Nicotinamide adenine dinucleotide + methylglyoxal => 2 h + Nicotinamide adenine dinucleotide - reduced + Pyruvate
